MNXR175619: ornithine delta-transaminase

Reaction: a proteinogenic amino acid (MNXM1075) + L-glutamate 5-semialdehyde (MNXM1093051) = 2-Oxo-carboxylates (MNXM481104) + L-ornithine (MNXM741175)
Not balanced or not checked.
EC numbers: 2.6.1.13 (ornithine aminotransferase)

The same reaction in each source database:
- ModelSEED rxn20494 (ornithine delta-transaminase; L-ornithine 5-aminotransferase; L-ornithine aminotransferase; L-ornithine:2-oxo-acid aminotransferase; L-ornithine:alpha-ketoglutarate delta-aminotransferase; OAT; ORNITHINE--OXO-ACID-AMINOTRANSFERASE-RXN.c; Ornithine aminotransferase; Ornithine ketoacid aminotransferase; ornithine 5-aminotransferase; ornithine aminotransferase; ornithine transaminase; ornithine-2-oxoacid aminotransferase; ornithine-alpha-ketoglutarate aminotransferase; ornithine-keto acid aminotransferase; ornithine-keto acid transaminase; ornithine-ketoglutarate aminotransferase; ornithine-oxo acid aminotransferase; ornithine-oxo-acid transaminase; ornithine:alpha-oxoglutarate transaminase): Ornithine + 2-Oxo-carboxylates = L-Glutamate5-semialdehyde + Amino-Acids-20
- ModelSEED rxn28052 (Ornithine ketoacid aminotransferase; L-ornithine 5-aminotransferase; L-ornithine aminotransferase; L-ornithine:2-oxo-acid aminotransferase; L-ornithine:alpha-ketoglutarate delta-aminotransferase; OAT; ORNITHINE--OXO-ACID-AMINOTRANSFERASE-RXN.m; Ornithine aminotransferase; ornithine 5-aminotransferase; ornithine aminotransferase; ornithine delta-transaminase; ornithine transaminase; ornithine-2-oxoacid aminotransferase; ornithine-alpha-ketoglutarate aminotransferase; ornithine-keto acid aminotransferase; ornithine-keto acid transaminase; ornithine-ketoglutarate aminotransferase; ornithine-oxo acid aminotransferase; ornithine-oxo-acid transaminase; ornithine:alpha-oxoglutarate transaminase): Ornithine + 2-Oxo-carboxylates = L-Glutamate5-semialdehyde + Amino-Acids-20
